TPP regulon
Azospirillum sp. B510, RegPrecise 3

Biological process: Thiamine biosynthesis
Effector: Thiamine pyrophosphate
Regulator family: RF00059
Regulog: TPP - Rhodospirillales
Regulator type: RNA regulatory element
Size: 7 genes in 3 operons
Method: comparative genomics reconstruction; positions are relative to the first gene's start codon

Regulated operons:
- thiO-thiS-thiG. Element: TCATAGGCCTGGGGT... at -90 (score 50.9). Genes: thiO (AZL_004520): Glycine oxidase ThiO (EC 1.4.3.19); thiS (AZL_004530): Sulfur carrier protein ThiS; thiG (AZL_004540): Thiazole biosynthesis protein ThiG.
- thiC. Element: TCCAGGGGGGTCCCG... at -260 (score 54.3). Genes: thiC (AZL_005290): Thiamin biosynthesis protein ThiC.
- thiZ-thiX-thiY. Element: CCTTCACTGGGGGGA... at -147 (score 64). Genes: thiZ (AZL_014930): Hydroxymethylpyrimidine ABC transporter, ATPase component; thiX (AZL_014940): Hydroxymethylpyrimidine ABC transporter, transmembrane component; thiY (AZL_014950): Hydroxymethylpyrimidine ABC transporter, substrate-binding component.
